Arabidopsis thaliana: enzymatic reactions outside pathways, EC 2.8

Source: AraCyc

Reactions:
- 3'-phosphoadenylyl-sulfate + an alcohol => adenosine 3',5'-bisphosphate + an organosulfate + H+ (EC 2.8.2.2; ALCOHOL-SULFOTRANSFERASE-RXN)
   enzyme: Cytosolic sulfotransferase 12, encoded by AT2G03760; evidence: PMID 15167709, 17039368. Note: The ST1 protein is a member of the SULT202 family of sulfotransferases [PMID 15167709]. This enzyme can act on a number of brassinosteroids, as well as mammalian hydroxysteroids and estrogens in in vitro assays, but shows a preference for 24-epicathasterone and 6-deoxo-24-epicathasterone [PMID 17039368]. Studies using the synthetic substrates (22S,23S)-28-homocastasterone and 28-homobrassinolide indicate that the relative orientation of the groups attached at positions 22, 23, and 28 helps to determine substrate preference. The C22-hydroxyl group seems like a likely target for the sulfate addition and the C3 hydroxylgroup has also been mentioned as possible target, but the exact site of modification has not been identified [PMID 17039368]. Transcript analyses indicate that the ST1 gene is expressed in the aerial parts of seedlings and that its expression can be up-regulated in response to methyl jasmonate and salicylic acid [PMID 17039368]. The biological function of this enzyme has not yet been deduced and sulfated brassinosteorids have not yet been conclusively detected in vivo in plants [PMID 17039368]. There is some indirect evidence for their existence, but the biological activity of these compounds remains to be determined [PMID 17039368].
- 2 S-adenosyl-L-methionine + a sulfurated [sulfur carrier] + dethiobiotin + 2 reduced [2Fe-2S] ferredoxin => an unsulfurated [sulfur carrier] + biotin + 2 5'-deoxyadenosine + 2 L-methionine + 2 oxidized [2Fe-2S] ferredoxin (EC 2.8.1.6; 2.8.1.6-RXN)
   enzyme: biotin synthase, encoded by AT4G32360, AT4G21090, AT4G05450, bio2 (AT2G43360)
   enzyme: Cysteine desulfurase, mitochondrial, encoded by NFS1 (AT5G65720); evidence: PMID 11158531, 16437155, 17372218. Note: The presence of a mitochondrial form of cysteine desulfurase (AtNFS1) has been demonstrated in Arabidopsis thaliana. This result has been discussed as a proof for the existence of a conserved Fe/S-cluster biosynthesis in mitochondria which is probably linked to intracellular iron homeostasis [PMID 11158531]. Proteins involved in the sulfur (SUF) protein-mediated Fe-S cluster biogenesis such as AtSufE have been shown to induce both the mitochondrial (this gene) and the plastidic form of cysteine desulfursase [PMID 16437155]. Silencing of the plastidic cysteine desulfurase did not influence the mitochondrial form indicating that mitochondria and chloroplast have separate, crucial cysteine desulfurases and Fe-S cluster assembly mechanisms [PMID 17372218].
- (22R,23R)-28-homocastasterone + 3'-phosphoadenylyl-sulfate => a (22R,23R)-28-homocastasterone sulfate + adenosine 3',5'-bisphosphate (EC 2.8.2; RXN-10873)
   enzyme: (22R,23R)-28-homocastasterone-O-sulfotransferase, encoded by AT2G14920; evidence: PMID 15167709, 17039368. Note: The ST4a protein is a member of the SULT203 family of sulfotransferases [PMID 15167709]. Though it was tested against a broad range of substrates including phenolic acids, desulfoglucosinolates and several types of plant hormones, this enzyme specifically acted on brassinosteroids in in vitro assays [PMID 17039368]. In particular, ST4a works on active brassinosteroids including castasterone, brassinolide, and (22R,23R)-28-homobrassinosteroids but not on related mammalian hydroxysteroids or estrogens [PMID 17039368]. The C22-hydroxyl group seems like a likely target for the sulfate addition (as depicted in two reactions for this enzyme), but the exact site of modification has not been identified. Transcript analyses indicate that the ST4a gene is expressed primarily in roots, and that its expression can be repressed by cytokinin, indicating an opportunity for hormone crosstalk [PMID 17039368], but the biological relevance of this finding has not been explored. Two similar proteins, ST4b (At1g13420) and St4c (At1g13430) were also tested but showed no in vitro activity with brassinosteroids [PMID 17039368]. The biological function of this enzyme has not yet been deduced. Given its relative specificity for active brassinosteroids, it is likely to act in the regulation of this important phytohormone. However, sulfated brassinosteorids have not yet been conclusively detected in vivo in plants [PMID 17039368]. There is some indirect evidence for their existence, but the biological activity of these compounds remains to be determined [PMID 17039368].
   enzyme: enzyme, encoded by AT1G13430, AT1G13420
- 24-epibrassinolide + 3'-phosphoadenylyl-sulfate => a 24-epibrassinolide sulfate + adenosine 3',5'-bisphosphate (EC 2.8.2; RXN-10878)
   enzyme: 24-epibrassinolide sulfotransferase, encoded by AT2G14920; evidence: PMID 15167709, 17039368. Note: The ST4a protein is a member of the SULT203 family of sulfotransferases [PMID 15167709]. Though it was tested against a broad range of substrates including phenolic acids, desulfoglucosinolates and several types of plant hormones, this enzyme specifically acted on brassinosteroids in in vitro assays [PMID 17039368]. In particular, ST4a works on active brassinosteroids including castasterone, brassinolide, and (22R,23R)-28-homobrassinosteroids but not on related mammalian hydroxysteroids or estrogens [PMID 17039368]. The C22-hydroxyl group seems like a likely target for the sulfate addition (as depicted in two reactions for this enzyme), but the exact site of modification has not been identified. Transcript analyses indicate that the ST4a gene is expressed primarily in roots, and that its expression can be repressed by cytokinin, indicating an opportunity for hormone crosstalk [PMID 17039368], but the biological relevance of this finding has not been explored. Two similar proteins, ST4b (At1g13420) and St4c (At1g13430) were also tested but showed no in vitro activity with brassinosteroids [PMID 17039368]. The biological function of this enzyme has not yet been deduced. Given its relative specificity for active brassinosteroids, it is likely to act in the regulation of this important phytohormone. However, sulfated brassinosteorids have not yet been conclusively detected in vivo in plants [PMID 17039368]. There is some indirect evidence for their existence, but the biological activity of these compounds remains to be determined [PMID 17039368].
   enzyme: enzyme, encoded by AT1G13430, AT1G13420
- 4,5-secobiotin <=> 2 H+ + biotin (EC 2.8.1; RXN-5985)
   enzyme: biotin synthase, encoded by bio2 (AT2G43360)
- 2 S-adenosyl-L-methionine + an N6-L-threonylcarbamoyladenine37 in tRNA + a sulfurated [sulfur carrier] + a reduced electron acceptor => a 2-methylsulfanyl-N6-L-threonylcarbamoyladenine37 in tRNA + S-adenosyl-L-homocysteine + an unsulfurated [sulfur carrier] + 5'-deoxyadenosine + L-methionine + an oxidized electron acceptor + 2 H+ (EC 2.8.4.5; RXN-14531)
   enzyme: tRNA (N(6)-L-threonylcarbamoyladenosine(37)-C(2))-methylthiotransferase, encoded by AT1G72090
- 3'-phosphoadenylyl-sulfate + an aliphatic desulfoglucosinolate => adenosine 3',5'-bisphosphate + an aliphatic glucosinolate + H+ (EC 2.8.2.38; RXN-18179)
   enzyme: Cytosolic sulfotransferase 17, encoded by AtSOT17 (AT1G18590); evidence: PMID 15358770, 16367753, 19077143. Note: Three sulfotransferases have been identified to specifically catalyze the sulfo transferring reaction involved in glucosinolate biosynthesis. Substrate specificity varies among the three genes in the same ecotype (C24) and between ecotypes (C24 versus Col). AtSOT16 (C24) has broad substrate specificities. Tryptophan and phenylalanine-derived desulfoglucosinolates (desulfoGS) are the best substrates. Also accepts methionine-derived desulfoGS of chain length C3, C4, C5, C6, C7 and C8, although at much lower activities. AtSOT17 (C24) has narrow substrate specificities. Does not act upon tryptophan-derived desulfoGS. Phenylalanine-derived benzyldesulfoglucosinolate is the best substrate. Also accepts methionine derived desulfoGS but has a strong preference for longer side chains, C6, C7 and C8. AtSOT18 (C24) also has narrow substrate specificities. Does not act upon tryptophan-derived desulfoGS. Accepts phenylalanine-derived desulfoGS. Also accepts methionine derived desulfoGS but has a strong preference of longer side chains, C6, C7 and C8. AtSOT18 (Col) has broad substrate specificities with trytophan, phenylalanine and methionine-derived desulfoGS. Here the enzyme data of ATSOT17 came from the C24 ecotype.
   enzyme: Cytosolic sulfotransferase 16, encoded by AtSOT16 (AT1G74100); evidence: PMID 15358770, 16367753, 19077143. Note: Three sulfotransferases have been identified to specifically catalyze the sulfo transferring reaction involved in glucosinolate biosynthesis. Substrate specificity varies among the three genes in the same ecotype (C24) and between ecotypes (C24 versus Col). AtSOT16 (C24) has broad substrate specificities. Tryptophan and phenylalanine-derived desulfoglucosinolates (desulfoGS) are the best substrates. Also accepts methionine-derived desulfoGS of chain length C3, C4, C5, C6, C7 and C8, although at much lower activities. AtSOT17 (C24) has narrow substrate specificities. Does not act upon tryptophan-derived desulfoGS. Phenylalanine-derived benzyldesulfoglucosinolate is the best substrate. Also accepts methionine derived desulfoGS but has a strong preference for longer side chains, C6, C7 and C8. AtSOT18 (C24) also has narrow substrate specificities. Does not act upon tryptophan-derived desulfoGS. Accepts phenylalanine-derived desulfoGS. Also accepts methionine derived desulfoGS but has a strong preference of longer side chains, C6, C7 and C8. AtSOT18 (Col) has broad substrate specificities with trytophan, phenylalanine and methionine-derived desulfoGS. Here, the enzyme data of AtSOT16 came from the C24 ecotype.
   enzyme: Cytosolic sulfotransferase 18, encoded by AtSOT18 (AT1G74090); evidence: PMID 15358770, 16367753, 19077143. Note: Three sulfotransferases have been identified to specifically catalyze the sulfo transferring reaction involved in glucosinolate biosynthesis. Substrate specificity varies among the three genes in the same ecotype (C24) and between ecotypes (C24 versus Col). AtSOT16 (C24) has broad substrate specificities. Tryptophan and phenylalanine-derived desulfoglucosinolates (desulfoGS) are the best substrates. Also accepts methionine-derived desulfoGS of chain length C3, C4, C5, C6, C7 and C8, although at much lower activities. AtSOT17 (C24) has narrow substrate specificities. Does not act upon tryptophan-derived desulfoGS. Phenylalanine-derived benzyldesulfoglucosinolate is the best substrate. Also accepts methionine derived desulfoGS but has a strong preference for longer side chains, C6, C7 and C8. AtSOT18 (C24) also has narrow substrate specificities. Does not act upon tryptophan-derived desulfoGS. Accepts phenylalanine-derived desulfoGS. Also accepts methionine derived desulfoGS but has a strong preference of longer side chains, C6, C7 and C8. AtSOT18 (Col) has broad substrate specificities with trytophan, phenylalanine and methionine-derived desulfoGS. Here the enzyme data of AtSOT18 came from the Col ecotype.
- a phenolic steroid + 3'-phosphoadenylyl-sulfate => adenosine 3',5'-bisphosphate + H+ + a steroid sulfate (EC 2.8.2.15; STEROID-SULFOTRANSFERASE-RXN)
   enzyme: steroid sulfotransferase, encoded by AT2G03770
- (22R,23R)-28-homocastasterone + 3'-phosphoadenylyl-sulfate => H+ + (22R,23R)-28-homocastasterone 22-O-sulfate + adenosine 3',5'-bisphosphate (EC 2.8.2; RXN-10874)
   enzyme: (22R,23R)-28-homocastasterone-22-O-sulfotransferase, encoded by AT2G14920; evidence: PMID 15167709, 17039368. Note: The ST4a protein is a member of the SULT203 family of sulfotransferases [PMID 15167709]. Though it was tested against a broad range of substrates including phenolic acids, desulfoglucosinolates and several types of plant hormones, this enzyme specifically acted on brassinosteroids in in vitro assays [PMID 17039368]. In particular, ST4a works on active brassinosteroids including castasterone, brassinolide, and (22R,23R)-28-homobrassinosteroids but not on related mammalian hydroxysteroids or estrogens [PMID 17039368]. The C22-hydroxyl group seems like a likely target for the sulfate addition (as depicted in two reactions for this enzyme), but the exact site of modification has not been identified. Transcript analyses indicate that the ST4a gene is expressed primarily in roots, and that its expression can be repressed by cytokinin, indicating an opportunity for hormone crosstalk [PMID 17039368], but the biological relevance of this finding has not been explored. Two similar proteins, ST4b (At1g13420) and St4c (At1g13430) were also tested but showed no in vitro activity with brassinosteroids [PMID 17039368]. The biological function of this enzyme has not yet been deduced. Given its relative specificity for active brassinosteroids, it is likely to act in the regulation of this important phytohormone. However, sulfated brassinosteorids have not yet been conclusively detected in vivo in plants [PMID 17039368]. There is some indirect evidence for their existence, but the biological activity of these compounds remains to be determined [PMID 17039368].
- 2-oxo-3-sulfanylpropanoate + a reduced thioredoxin => pyruvate + hydrogen sulfide + an oxidized thioredoxin (EC 2.8.1.2; MERCAPYSTRANS-RXN)
   enzyme: 3-mercaptopyruvate sulfurtransferase, encoded by AT1G16460
   enzyme: 3-mercaptopyruvate sulfurtransferase, encoded by AT1G79230; evidence: PMID 12482606, 12721843. Note: The ST1 enzyme has two rhodanese domains and can use two substrates, 3-mercaptopyruvate and thiosulfate, in vitro. In general, the enzymatic activity (kcat) is higher with 3-mercaptopyruvate, but the Km is lower for thiosulfate [PMID 12437129, 10601861]. Additional enzymatic activity assays indicate that this protein is most likely acting on 3-mercaptopyruvate because it has much higher activity in vitro with this substrate (Kcat/Km = 14.6) than with thiosulfate (Kcat/Km = 4.3) [PMID 12482606]. Notably, there is no evidence that ST1 levels or activity are induced by cyanide and there is no experimental support for the role of ST1 in cyanide detoxification to date [PMID 12721843].
- 24-epicathasterone + 3'-phosphoadenylyl-sulfate => H+ + 24-epicathasterone-22-O-sulfate + adenosine 3',5'-bisphosphate (EC 2.8.2; RXN-10880)
   enzyme: 24-epicathasterone-22-O-sulfotransferase, encoded by AT2G03760; evidence: PMID 15167709, 17039368. Note: The ST1 protein is a member of the SULT202 family of sulfotransferases [PMID 15167709]. This enzyme can act on a number of brassinosteroids, as well as mammalian hydroxysteroids and estrogens in in vitro assays, but shows a preference for 24-epicathasterone and 6-deoxo-24-epicathasterone [PMID 17039368]. Studies using the synthetic substrates (22S,23S)-28-homocastasterone and 28-homobrassinolide indicate that the relative orientation of the groups attached at positions 22, 23, and 28 helps to determine substrate preference. The C22-hydroxyl group seems like a likely target for the sulfate addition and the C3 hydroxylgroup has also been mentioned as possible target, but the exact site of modification has not been identified [PMID 17039368]. Transcript analyses indicate that the ST1 gene is expressed in the aerial parts of seedlings and that its expression can be up-regulated in response to methyl jasmonate and salicylic acid [PMID 17039368]. The biological function of this enzyme has not yet been deduced and sulfated brassinosteorids have not yet been conclusively detected in vivo in plants [PMID 17039368]. There is some indirect evidence for their existence, but the biological activity of these compounds remains to be determined [PMID 17039368].
- 28-homobrassinolide + 3'-phosphoadenylyl-sulfate => H+ + (22R,23R)-28-homobrassinolide 22-sulfate + adenosine 3',5'-bisphosphate (EC 2.8.2; RXN-10869)
   enzyme: (22R,23R)-28-homobrassinolide-22-O-sulfotransferase, encoded by AT2G14920; evidence: PMID 15167709, 17039368. Note: The ST4a protein is a member of the SULT203 family of sulfotransferases [PMID 15167709]. Though it was tested against a broad range of substrates including phenolic acids, desulfoglucosinolates and several types of plant hormones, this enzyme specifically acted on brassinosteroids in in vitro assays [PMID 17039368]. In particular, ST4a works on active brassinosteroids including castasterone, brassinolide, and (22R,23R)-28-homobrassinosteroids but not on related mammalian hydroxysteroids or estrogens [PMID 17039368]. The C22-hydroxyl group seems like a likely target for the sulfate addition (as depicted in two reactions for this enzyme), but the exact site of modification has not been identified. Transcript analyses indicate that the ST4a gene is expressed primarily in roots, and that its expression can be repressed by cytokinin, indicating an opportunity for hormone crosstalk [PMID 17039368], but the biological relevance of this finding has not been explored. Two similar proteins, ST4b (At1g13420) and St4c (At1g13430) were also tested but showed no in vitro activity with brassinosteroids [PMID 17039368]. The biological function of this enzyme has not yet been deduced. Given its relative specificity for active brassinosteroids, it is likely to act in the regulation of this important phytohormone. However, sulfated brassinosteorids have not yet been conclusively detected in vivo in plants [PMID 17039368]. There is some indirect evidence for their existence, but the biological activity of these compounds remains to be determined [PMID 17039368].
- 24-epicathasterone + 3'-phosphoadenylyl-sulfate => adenosine 3',5'-bisphosphate + a 24-epicathasterone sulfate (EC 2.8.2; RXN-10879)
   enzyme: 24-epicathasterone sulfotransferase, encoded by AT2G03760; evidence: PMID 15167709, 17039368. Note: The ST1 protein is a member of the SULT202 family of sulfotransferases [PMID 15167709]. This enzyme can act on a number of brassinosteroids, as well as mammalian hydroxysteroids and estrogens in in vitro assays, but shows a preference for 24-epicathasterone and 6-deoxo-24-epicathasterone [PMID 17039368]. Studies using the synthetic substrates (22S,23S)-28-homocastasterone and 28-homobrassinolide indicate that the relative orientation of the groups attached at positions 22, 23, and 28 helps to determine substrate preference. The C22-hydroxyl group seems like a likely target for the sulfate addition and the C3 hydroxylgroup has also been mentioned as possible target, but the exact site of modification has not been identified [PMID 17039368]. Transcript analyses indicate that the ST1 gene is expressed in the aerial parts of seedlings and that its expression can be up-regulated in response to methyl jasmonate and salicylic acid [PMID 17039368]. The biological function of this enzyme has not yet been deduced and sulfated brassinosteorids have not yet been conclusively detected in vivo in plants [PMID 17039368]. There is some indirect evidence for their existence, but the biological activity of these compounds remains to be determined [PMID 17039368].
- an 11-hydroxyjasmonate + 3'-phosphoadenylyl-sulfate => adenosine 3',5'-bisphosphate + an 11-hydroxyjasmonate sulfate + H+ (EC 2.8.2.39; RXN-10453)
   enzyme: hydroxyjasmonate sulfotransferase, encoded by AT5G07000
   enzyme: 11-hydroxyjasmonate sulfotransferase, encoded by AT5G07010; evidence: PMID 12637544, 17995915. Note: ST2A is a a sulfotransferase that specifically acts on 11- and 12-hydroxyjasmonic acid [PMID 12637544]. In vitro, the enzyme binds 12-OHJA more tightly than 11-OHJA, and it has Vmax of 37.5 pkatal/mg of protein for 12-OHJA [PMID 12637544]. JA does not appear to competitively inhibit this enzyme during in vitro assays [PMID 12637544]. The specific stereochemical preferences of this enzyme, e.g. for cis-12-hydroxyjasmonate vs. trans-12-hydroxyjasmonate have not been tested in vitro or in vivo [PMID 12637544]. Although 11-hydroxyjasmonate sulfate has not yet been detected as an endogenous jasmonate in Arabidopsis thaliana, the substrate, an 11-hydroxyjasmonate, has been identified as a naturally occurring compound in this species [PMID 17995915]. The biological relevance of the hydroxyjasmonate sulfates has not been determined, and the activity of of these compounds may differ between plant species. Experiments in tomato suggest that this class of compounds is inactive because, unlike methyl JA, 12-hydroxyjasmonate sulfate does not inhibit germination or root elongation in tomato seedlings [PMID 17995915]. Analyses of ST2A transcript levels in Arabidopsis thaliana indicate that this enzyme may participate in a feedforward loop that promotes hydroxyjasmonate production. 12-OPDA, JA, methyl JA and JA-isoleucine all increase ST2A transcript levels, as does the pathway precursor, 12-hydroxyjasmonate sulfate [PMID 12637544].
- a sulfurated [sulfur carrier] + dethiobiotin <=> an unsulfurated [sulfur carrier] + 4,5-secobiotin (EC 2.8.1.6; RXN-5984)
   enzyme: biotin synthase, encoded by bio2 (AT2G43360); inhibited by acidomycin
- 28-homobrassinolide + 3'-phosphoadenylyl-sulfate => a (22R,23R)-28-homobrassinolide sulfate + adenosine 3',5'-bisphosphate (EC 2.8.2; RXN-10868)
   enzyme: (22R,23R)-28-homobrassinolide-O-sulfotransferase, encoded by AT2G14920; evidence: PMID 15167709, 17039368. Note: The ST4a protein is a member of the SULT203 family of sulfotransferases [PMID 15167709]. Though it was tested against a broad range of substrates including phenolic acids, desulfoglucosinolates and several types of plant hormones, this enzyme specifically acted on brassinosteroids in in vitro assays [PMID 17039368]. In particular, ST4a works on active brassinosteroids including castasterone, brassinolide, and (22R,23R)-28-homobrassinosteroids but not on related mammalian hydroxysteroids or estrogens [PMID 17039368]. The C22-hydroxyl group seems like a likely target for the sulfate addition (as depicted in two reactions for this enzyme), but the exact site of modification has not been identified. Transcript analyses indicate that the ST4a gene is expressed primarily in roots, and that its expression can be repressed by cytokinin, indicating an opportunity for hormone crosstalk [PMID 17039368], but the biological relevance of this finding has not been explored. Two similar proteins, ST4b (At1g13420) and St4c (At1g13430) were also tested but showed no in vitro activity with brassinosteroids [PMID 17039368]. The biological function of this enzyme has not yet been deduced. Given its relative specificity for active brassinosteroids, it is likely to act in the regulation of this important phytohormone. However, sulfated brassinosteorids have not yet been conclusively detected in vivo in plants [PMID 17039368]. There is some indirect evidence for their existence, but the biological activity of these compounds remains to be determined [PMID 17039368].
   enzyme: enzyme, encoded by AT1G13430, AT1G13420
